ZSCAN16 (zinc finger and SCAN domain containing 16)
Signalling relations curated in SPIKE. Organism: Homo sapiens.

Interacts with: SLC25A38 (Y2H) [PMID 16169070]; ZNF446 (Y2H) [PMID 17145710]